SynGO synapse annotation of Eps15
GO-CAM causal activity model. Organism: Rattus norvegicus.
Rationale: Fig.3: "Eps15 regulates GluA1 surface expression in neurons" Fig.4: "Eps15 regulates basal AMPAR endocytic trafficking" Fig.5: "Eps15 regulates glutamate-induced AMPAR endocytic trafficking" Fig.6: "Eps15 and GluA1 interaction is ubiquitin-dependent" Fig.7: "GluA1 ubiquitination is required for Eps15 association" Fig.8: "Nedd4 enhances Eps15 association with GluA1" Fig.9: "Eps15-mediated AMPAR internalization is clathrin-dependent" Literal: "AMPAR internalization begins with an association with the adaptor protein AP2, or Eps15 for the ubiquitinated receptors, followed by the recruitment of clathrin to form clathrin-coated pits. Clathrin interacts with amphiphysin, which then brings in dynamin to subsequently pinch off the coated pits to form endocytic vesicles.". Experimental description: - "Primary cultured hippocampal neurons from embryonic day 18 rat embryos were cultured onto coverslips as described previously" - Species of overexpressed Eps15 is not stated in the paper.

Annotated activities:
1. activity of Eps15 [RNAi, cell fractionation, cell-based assay, confocal microscopy, direct assay, immunodetection assay, over expression analysis, qualitative western immunoblotting: PMID 25023288]
   part of: postsynaptic neurotransmitter receptor internalization (occurs in glutamatergic synapse (part of hippocampal formation)) [PMID 25023288]

Gene products: Eps15